# HMBOX1 (homeobox containing 1)

Organism: Homo sapiens
Source: CollecTRI2
Regulator class: DNA-binding transcription factor
Content: signed links from curated resources and from text mining of abstracts (ExTRI2); counts in brackets are statements of an increase or a decrease

Activated targets (7):
- MAP1LC3A (microtubule associated protein 1 light chain 3 alpha): ExTRI2; PMID 30015890
- BRCA1 (BRCA1 DNA repair associated): ExTRI2; PMID 28628186
- ATM (ATM serine/threonine kinase): ExTRI2; PMID 28628186
- FGF2 (fibroblast growth factor 2): ExTRI2; PMID 22671696
- ETS1 (ETS proto-oncogene 1, transcription factor): ExTRI2; PMID 20822188
- ATR (ATR checkpoint kinase): ExTRI2; PMID 28628186
- BAX (BCL2 associated X, apoptosis regulator): ExTRI2; PMID 29709478

Repressed targets (19):
- SLC1A5 (solute carrier family 1 member 5): ExTRI2; PMID 37208615
- CASP1 (caspase 1): ExTRI2; PMID 35345489
- CXCL10 (C-X-C motif chemokine ligand 10): ExTRI2 (0 up, 4 down); PMID 35222701, 20822188
- DPPA5 (developmental pluripotency associated 5): ExTRI2; PMID 30015890
- CASP3 (caspase 3): ExTRI2; PMID 29709478
- NLRP3 (NLR family pyrin domain containing 3): ExTRI2; PMID 35345489
- CD80 (CD80 molecule): ExTRI2; PMID 30032072
- IL6 (interleukin 6): ExTRI2; PMID 30032072
- SOX2 (SRY-box transcription factor 2): ExTRI2; PMID 30015890
- BCL2 (BCL2 apoptosis regulator): ExTRI2; PMID 29709478
- TP53 (tumor protein p53): ExTRI2; PMID 29709478
- KLF4 (KLF transcription factor 4): ExTRI2; PMID 30015890
- KLRK1 (killer cell lectin like receptor K1): ExTRI2; PMID 21706044
- LAMP1 (lysosome associated membrane protein 1): ExTRI2; PMID 21706044
- TNF (tumor necrosis factor): ExTRI2; PMID 30032072
- PROM1 (prominin 1): ExTRI2; PMID 30015890
- IFNG (interferon gamma): ExTRI2, GOA, SIGNOR, CytReg (1 up, 9 down); PMID 21839858
- CCL2 (C-C motif chemokine ligand 2): ExTRI2; PMID 30032072
- BCL2L1 (BCL2 like 1): ExTRI2; PMID 29709478

Targets with no sign in the literature, given a negative sign by the database's default rules (2):
- CD163 (CD163 molecule): ExTRI2; PMID 26880943
- SOCS1 (suppressor of cytokine signaling 1): ExTRI2; PMID 33388421
